MNXR121344: reaction in the MetaNetX namespace

Reaction: 2 an electron-transfer quinol + (+)-dehydrodiconiferyl acid carboxylate + H(+) = (+)-dehydrodiconiferyl acid + 2 an electron-transfer quinone + H2O
Mass and charge balanced.
EC numbers: 1.1.5.i

The same reaction in each source database:
- MetaCyc RXN-18025: (+)-dehydrodiconiferyl acid + 2 an electron-transfer quinone + H2O => (+)-dehydrodiconiferyl acid carboxylate + 2 an electron-transfer quinol + H+
- ModelSEED rxn44706: H2O + 2 ETR-Quinones + (+)-DCA-C = H+ + 2 ETR-Quinols + (+)-DCA-CC
